Mymk (MGI:MGI:1913389)
Organism: Mus musculus
Type: Gene Ontology causal activity model

Annotated activities:
- Mymk acts causally upstream of or within skeletal muscle tissue regeneration [PMID 25085416]
- Mymk acts causally upstream of or within myoblast fusion involved in skeletal muscle regeneration [PMID 25085416]